MNXR164593: 3beta-hydroxysteroid-4alpha-carboxylate 3-dehydrogenase (decarboxylating)

Reaction: NAD(P) (MNXM137) + a 3beta-hydroxy-4alpha-carboxy-4beta-methylsteroid (MNXM743758) = CO2 (MNXM13) + NAD(P)H (MNXM162231) + a 4alpha-methyl-3-oxosteroid (MNXM743103)
Not balanced or not checked.
EC numbers: 1.1.1.170 (3beta-hydroxysteroid-4alpha-carboxylate 3-dehydrogenase (decarboxylating))

The same reaction in each source database:
- MetaCyc RXN-20102: a 3beta-hydroxy-4alpha-carboxy-4beta-methylsteroid + NAD(P)+ => a 4alpha-methyl-3-oxosteroid + NAD(P)H + CO2
